EC 1.1.1.152: 3alpha-hydroxy-5beta-androstane-17-one 3alpha-dehydrogenase

Other names: etiocholanolone 3alpha-dehydrogenase
Class: Oxidoreductases (EC 1.-.-.-) > Acting on the CH-OH group of donors (EC 1.1.-.-) > With NAD(+) or NADP(+) as acceptor (EC 1.1.1.-)
Reaction catalysed:
- 3alpha-hydroxy-5beta-androstan-17-one + NAD(+) = 5beta-androstane-3,17-dione + NADH + H(+)
Rhea reactions: 3alpha-hydroxy-5beta-androstan-17-one + NAD(+) = 5beta-androstane-3,17-dione + NADH + H(+) (RHEA:10356)
